FOXP2 (forkhead box P2)
Homo sapiens, OmniPath curated transcription factor targets

Targets, with the resources that list them (9):
- MET (MET proto-oncogene, receptor tyrosine kinase): CollecTRI, DoRothEA, ExTRI, HOCOMOCO, SIGNOR, TRRUST; PMID 21832174
- RELN (reelin): CollecTRI, SIGNOR; PMID 25232744
- AUTS2 (activator of transcription and developmental regulator AUTS2): CollecTRI, SIGNOR; PMID 25232744
- GRIN2B (glutamate ionotropic receptor NMDA type subunit 2B): CollecTRI, SIGNOR; PMID 25232744
- NKX2-1 (NK2 homeobox 1): CollecTRI, DoRothEA, TRRUST; PMID 18239190
- SRPX2 (sushi repeat containing protein X-linked 2): CollecTRI, DoRothEA, ExTRI, NTNU.Curated, TRRUST; PMID 20858596, 21711233
- PLAUR (plasminogen activator, urokinase receptor): CollecTRI, DoRothEA, DoRothEA-A, ExTRI, HTRI, HTRIdb, TRRUST; PMID 20858596, 21711233
- SRPX (sushi repeat containing protein X-linked): CollecTRI, DoRothEA, TRRUST; PMID 20858596
- CNTNAP2 (contactin associated protein 2): CollecTRI, DoRothEA, DoRothEA-A, ExTRI, HTRI, HTRIdb, TRRUST; PMID 18987363, 18987364, 19582487
